Inflammation on bone
The value of glucocorticoid co-therapy in different rheumatic diseases - positive and adverse effects. Marlies C van der Goes, et al. Arthritis Res Ther. 2014;16(Suppl 2):S2-S2. PMC4249491, F3

Effects of inflammation on bone. Processes stimulating bone growth (green arrows) and processes leading to bone loss (red arrows). The proinflammatory cytokine tumor necrosis factor alpha (TNFα) induces expression of Dickkopf-1 (Dkk-1) in synovial fibroblasts, which inhibits the Wnt signaling pathway. This results in decreased osteoblastogenesis and bone formation. Simultaneously, osteoclastic bone resorption is stimulated via receptor activator of nuclear factor-κB ligand (RANKL). Proinflammatory mediators stimulate osteoblasts to release macrophage colony-stimulating factor (M-CSF), stimulating osteoclastogenesis. Osteoprotegerin (OPG) is also released by osteoblasts and binds RANKL, thereby inhibiting osteoclastogenesis. RANK, receptor activator of nuclear factor-κB. Figure reproduced with permission from [].

Possible Homo sapiens genes, matched automatically to the figure's text: BTF3P11, TNFRSF11B, DCLK1, ADGRL1, CLU, AKR1C4, GZMB, POLR3K, TNFSF11, TNFRSF11A, WNT1, WNT2, WNT2B, WNT3, WNT3A, WNT4, WNT6, WNT7A, WNT7B, WNT8A, WNT8B, WNT9A, WNT9B, WNT10A, WNT10B, WNT11, WNT16, WNT5A, WNT5B, CSF1, TNF, DKK1
